MNXR99776: Alpha-1,2-mannosyltransferase (doldpglcnacglcnacman(man(manman)manman)manmanman)

Reaction: PP-Dol(-a1)GlcNAc(4-b1)GlcNAc(4-b1)Man[(6-a1)Man[(6-a1)Man(2-a1)Man](3-a1)Man(2-a1)Man](3-a1)Man(2-a1)Man(2-a1)Man + Dolichol phosphate = PP-Dol(-a1)GlcNAc(4-b1)GlcNAc(4-b1)Man[(6-a1)Man[(6-a1)Man](3-a1)Man(2-a1)Man](3-a1)Man(2-a1)Man(2-a1)Man + Dolichyl phosphate D mannose
Not balanced or not checked.

The same reaction in each source database:
- BiGG G12MT4 (Alpha-1,2-mannosyltransferase (doldpglcnacglcnacman(man(manman)manman)manmanman)): H+ + Dolichol phosphate C15H27O4P + PP-Dol(-a1)GlcNAc(4-b1)GlcNAc(4-b1)Man[(6-a1)Man[(6-a1)Man(2-a1)Man](3-a1)Man(2-a1)Man](3-a1)Man(2-a1)Man(2-a1)Man = PP-Dol(-a1)GlcNAc(4-b1)GlcNAc(4-b1)Man[(6-a1)Man[(6-a1)Man](3-a1)Man(2-a1)Man](3-a1)Man(2-a1)Man(2-a1)Man + Dolichyl phosphate D mannose C21H38O9P
